Pathway figure: A model of the agr-sarT-sarU pathway for regulating the expression of virulence genes in S
Paper: sarU, a sarA Homolog, Is Repressed by SarT and Regulates Virulence Genes in Staphylococcus aureus . Adhar C. Manna, et al. Infect Immun. 2003 Jan;71(1):343-353. PMC143423, F7

Caption: A model of the agr-sarT-sarU pathway for regulating the expression of virulence genes in S. aureus. SarA is synthesized during the exponential phase based on differential activation of three sarA promoters (sarA P2, P3, and P1). SarR and SigB can down-regulate SarA expression, and other factors may up-regulate it. The basal level of RNAII expression, in part in response to SarA, would lead to synthesis of the AIP. Upon bacterial accumulation, the AIP would activate RNAIII transcription via a quorum-sensing mechanism. Besides the quorum-sensing pathway, we also propose that RNAIII activation would lead to repression of SarT. SarT repression would result in elevated sarU and decreased sarS expression; Rot protein acts as a repressor for hla expression (27). As SarU is an activator of RNAIII synthesis, this would provide a secondary amplification of the original agr signal. Accordingly, this model predicts a reduction in RNAIII promoter activity in a sarU mutant as well as decreased sarU promoter activity in an agr mutant compared to activities in the parental strain.
